Left side:
- (R)-2-hydroxy-3-methylbutanoate [(R)-2-hydroxy-3-methylbutyrate]: CHEBI:145660; formula C5H9O3, charge -1; SMILES CC(C)[C@@H](O)C(=O)[O-]
- NADP(+) [NADP(3−)]: CHEBI:58349; formula C21H25N7O17P3, charge -3; SMILES NC(=O)c1ccc[n+]([C@@H]2O[C@H](COP(=O)([O-])OP(=O)([O-])OC[C@H]3O[C@@H](n4cnc5c(N)ncnc54)[C@H](OP(=O)([O-])[O-])[C@@H]3O)[C@@H](O)[C@H]2O)c1
Right side:
- 3-methyl-2-oxobutanoate: CHEBI:11851; formula C5H7O3, charge -1; SMILES CC(C)C(=O)C(=O)[O-]
- NADPH [NADPH(4−)]: CHEBI:57783; formula C21H26N7O17P3, charge -4; SMILES NC(=O)C1=CN([C@@H]2O[C@H](COP(=O)([O-])OP(=O)([O-])OC[C@H]3O[C@@H](n4cnc5c(N)ncnc54)[C@H](OP(=O)([O-])[O-])[C@@H]3O)[C@@H](O)[C@H]2O)C=CC1
- H(+) [hydron]: CHEBI:15378; formula H, charge 1; SMILES [H+]
Reaction SMILES (left to right): CC(C)[C@@H](O)C(=O)[O-].NC(=O)C1=CC=C[N+]([C@@H]2O[C@H](COP(=O)([O-])OP(=O)([O-])OC[C@H]3O[C@@H](N4C=NC5=C4N=CN=C5N)[C@H](OP(=O)([O-])[O-])[C@@H]3O)[C@@H](O)[C@H]2O)=C1>>CC(C)C(=O)C(=O)[O-].NC(=O)C1=CN([C@@H]2O[C@H](COP(=O)([O-])OP(=O)([O-])OC[C@H]3O[C@@H](N4C=NC5=C4N=CN=C5N)[C@H](OP(=O)([O-])[O-])[C@@H]3O)[C@@H](O)[C@H]2O)C=CC1.[H+]
Status: approved, chemically balanced.

Enzymes curated in Swiss-Prot (3 proteins, 3 organisms):
- Beauveria bassiana (White muscardine disease fungus) (Tritirachium shiotae): kivr, Ketoisovalerate reductase (B6D9A7; experimental; PMID:27449895)
- Gibberella intermedia (Bulb rot disease fungus) (Fusarium proliferatum): Ketoisovalerate reductase BEA2 (G3GBU6; experimental; PMID:22916830)
- Gibberella fujikuroi (strain CBS 195.34 / IMI 58289 / NRRL A-6831) (Bakanae and foot rot disease fungus) (Fusarium fujikuroi): BEA2, Ketoisovalerate reductase BEA2 (S0EGG0; by similarity)

Literature: PMID:1601849, PMID:27449895, PMID:19105175

These participants make up RHEA:62268: (R)-2-hydroxy-3-methylbutanoate + NADP(+) = 3-methyl-2-oxobutanoate + NADPH + H(+)
Gene Ontology function: GO:0004090 carbonyl reductase (NADPH) activity
Specific form of: a secondary alcohol + NADP(+) = a ketone + NADPH + H(+) (RHEA:19257)
